Reactions and enzymes of one metabolic pathway
1. linoleate + O2 = (9Z,11E,13S)-13-hydroperoxyoctadeca-9,11-dienoate
   enzyme: linoleate 13S-lipoxygenase (EC 1.13.11.12) [Homo sapiens ALOX15; Mus musculus Alox15; Arabidopsis thaliana LOX2, LOX3, LOX4, LOX6]; arachidonate 12-lipoxygenase (EC 1.13.11.31) [Homo sapiens ALOX12, ALOX15; Mus musculus Alox12, Alox15, Alox12e]; arachidonate 15-lipoxygenase (EC 1.13.11.33) [Homo sapiens ALOX12, ALOX15, ALOX15B; Mus musculus Alox12, Alox15]; arachidonate 5-lipoxygenase (EC 1.13.11.34) [Homo sapiens ALOX5; Mus musculus Alox5]
   note: natural substrates
   ids: KEGG R03626; MetaCyc LIPOXYGENASE-RXN; SABIO-RK 3408; BRENDA BR37113
2. (9Z,11E,13S)-13-hydroperoxy-9,11-octadecadienoate = (9Z,11E)-12-[(1E)-hex-1-en-1-yloxy]dodeca-9,11-dienoic acid + H2O
   enzyme: (11Z)-etheroleic acid synthase (EC 4.2.1.B6); etheroleic acid synthase (EC 4.2.1.B8); colneleic acid/etheroleic acid synthase (EC 4.2.1.B9);  (EC 4.2.1.M18)
   note: natural substrates
   ids: MetaCyc RXN-8504; BRENDA BR49341
Gene names in square brackets are Swiss-Prot proteins with that EC number.

Pathway: divinyl ether biosynthesis II (MetaCyc pathway; reactions matched in BKMS-react)